Pathway figure: Sphingolipid Profiling: A Promising Tool for Stratifying the Metabolic Syndrome-Associated Risk
Paper: Sphingolipid Profiling: A Promising Tool for Stratifying the Metabolic Syndrome-Associated Risk. Loni Berkowitz, et al. Front Cardiovasc Med. 2021;8:785124. PMC8795367, F1

Caption: Sphingolipid metabolic pathway. SPLs have three major metabolic pathways, all of which converge into ceramides: (a) de novo synthesis coming from saturated fatty acids, (b) breakdown pathway in which sphingomyelin loses its phosphocholine headgroup, and (c) salvage pathway that allows sphingosine recycling from complex SPLs. The fatty acid (light orange box) defines SPL species, whereas the headgroup (dark orange boxes) defines the SPL class.
